GCNT1 (glucosaminyl (N-acetyl) transferase 1, core 2)
Signalling relations curated in SPIKE. Organism: Homo sapiens.

Upstream: SP1 activates (+) GCNT1 by transcription regulation [Falkenberg 2007, PMID 17530395]